PAK3 (Homo sapiens): relations recorded in PhosphoSitePlus

PAK3 has its phosphorylation controlled by SRC [PMID 17077177, 27251275, 36319849].
PAK3 has its state changed by SRC [PMID 12676796, 15800193, 17077177, 27251275, 36319849].